Demethylated-methyl-acceptors (cpd26936) in ModelSEED biochemistry

formula R, charge 0; SMILES *

Synonyms: a demethylated methyl acceptor; a demethylated methyl donor

MetaCyc Demethylated-methyl-acceptors

Formed in:
- K-252b + Methylated-methyl-acceptors <=> K-252a + Demethylated-methyl-acceptors (rxn21224)
- dihydrosorgoleone + Methylated-methyl-acceptors <=> H+ + 4,6-dimethoxy-2-[(8'Z,11'Z)-8',11',14'-pentadecatriene]resorcinol + Demethylated-methyl-acceptors (rxn21747, EC 2.1.1.-)
- 1,3,7-Trimethyluric acid + Methylated-methyl-acceptors <=> H+ + 1,3,7,9-tetramethylurate + Demethylated-methyl-acceptors (rxn21931)
- 4-(1-methyl-2-pyrrolidinyl)-3-oxobutanoate + Methylated-methyl-acceptors <=> 4-(1-methyl-2-pyrrolidinyl)-3-oxobutanoate methyl ester + Demethylated-methyl-acceptors (rxn25444)
- Harmalol + Methylated-methyl-acceptors <=> H+ + Harmaline + Demethylated-methyl-acceptors (rxn25499)
- harmol + Methylated-methyl-acceptors <=> H+ + Harmine + Demethylated-methyl-acceptors (rxn25502)
- 2-hydroxy-4-methylthiobutanoate + Methylated-methyl-acceptors <=> 4-dimethylsulfonio-2-hydroxybutyrate + Demethylated-methyl-acceptors (rxn25814)
- Esculetin <=> Scopoletin + Demethylated-methyl-acceptors (rxn28464)
- Umbelliferone <=> Herniarin + Demethylated-methyl-acceptors (rxn28465)
- CAFFEATE <=> 2'-Hydroxy caffeic acid + Demethylated-methyl-acceptors (rxn28468)
- Isoscopoletin <=> Scoparone + Demethylated-methyl-acceptors (rxn28472)
- Scopoletin <=> Scoparone + Demethylated-methyl-acceptors (rxn28473)
- Esculetin <=> Isoscopoletin + Demethylated-methyl-acceptors (rxn28476)
- 5,8-dihydroxypsoralen <=> 5-Hydroxyxanthotoxin + Demethylated-methyl-acceptors (rxn28479)
- 5,8-dihydroxypsoralen <=> Demethylated-methyl-acceptors + 8-hydroxybergapten (rxn28482)
- GSH + Methylated-methyl-acceptors <=> Demethylated-methyl-acceptors (rxn43791)
Consumed in:
- H+ + Stachydrine + Demethylated-methyl-acceptors <=> monomethyl proline + Methylated-methyl-acceptors (rxn20729)
- H+ + monomethyl proline + Demethylated-methyl-acceptors <=> L-Proline + Methylated-methyl-acceptors (rxn20731)
- H+ + Caffeine + Demethylated-methyl-acceptors <=> Theophylline + Methylated-methyl-acceptors (rxn21923)
- H+ + Theophylline + Demethylated-methyl-acceptors <=> 3-Methylxanthine + Methylated-methyl-acceptors (rxn21925)
- H+ + 3-Methylxanthine + Demethylated-methyl-acceptors <=> XAN + Methylated-methyl-acceptors (rxn21927)
- H+ + O(2),1,7,9-tetramethylurate + Demethylated-methyl-acceptors <=> O(2),1,9-trimethylurate + Methylated-methyl-acceptors (rxn21934)
- H+ + Cycloartenol + Demethylated-methyl-acceptors <=> 31-norcycloartenol + Methylated-methyl-acceptors (rxn22205, EC 2.1.1.-)
- H+ + 24-dehydrolophenol + Demethylated-methyl-acceptors <=> 5alpha-Cholesta-7,24-dien-3beta-ol + Methylated-methyl-acceptors (rxn22212, EC 2.1.1.-)
- H+ + 24-Methylenecycloartanol + Demethylated-methyl-acceptors <=> Cycloeucalenol + Methylated-methyl-acceptors (rxn23887, EC 2.1.1.-)
- H+ + 24-Methylene lophenol + Demethylated-methyl-acceptors <=> Episterol + Methylated-methyl-acceptors (rxn23893, EC 2.1.1.-)
- H+ + 24-Ethylidene lophenol + Demethylated-methyl-acceptors <=> avenasterol + Methylated-methyl-acceptors (rxn23899, EC 2.1.1.-)
- S-Adenosyl-L-methionine + Demethylated-methyl-acceptors <=> S-Adenosyl-homocysteine + Methylated-methyl-acceptors (rxn24326, EC 2.1.1.-)
- H+ + Methyl sulfide + Demethylated-methyl-acceptors <=> MTTL + Methylated-methyl-acceptors (rxn59675)